Pathway figure: Signalling pathways that were altered in the high serum  group
Paper: Endometrial Receptivity Profile in Patients with Premature Progesterone Elevation on the Day of hCG Administration. Delphine Haouzi, et al. Biomed Res Int. 2014;2014:951937. PMC4022194, F2
Possible Homo sapiens genes, matched automatically to the figure's text: KIF4A, CCNB2, SLK, DLGAP5, SPC25, APC, RPRM, NDC80, E2F7, CDC20, POLE, AURKA

Caption: Signalling pathways that were altered in the high serum [P] group. The Ingenuity Pathway software was used to identify the functional pathways associated with genes that were differentially expressed between the prereceptive and receptive endometrial stages in the high [P] group. The majority of genes related to mitotic entry (a) and cell cycle (b) were downregulated. In this network, edge types are indicatives: a plain line indicates direct interactions, a dashed line indicates indirect interactions, a line without arrowhead indicates binding only, a line finishing with a vertical line indicates inhibition, and a line with an arrowhead indicates “acts on”. Green, downregulated; red, upregulated.
